egfra (ZFIN:ZDB-GENE-030918-1)
GO-CAM causal activity model. Organism: Danio rerio.

Annotated activities:
- egfra acts causally upstream of or within blood vessel lumenization [genetic interaction: PMID 23539215]